Transport systems of one family in the Transporter Classification Database (Putative transport proteins).

The Spiroplasma-specific fibril protein of 512 aas and the actin-like protein MreB of 360 aas. MreB is homologous to actin-like protein tabulated in TC Family 9.B.157. See family description for details concerning the contractile properties of these two contractile proteins.
Example: Fibril protein of Spiroplasma eriocheiris
Proteins: AHF57794.1 - fibril protein - Spiroplasma eriocheiris CCTCC M 207170 - 1 TMS; 7BVZ_A - A Chain A, Cell shape determining protein MreB - Spiroplasma citri

Together, these records describe The Spiroplasma Cytoskeleton Underlying Motility (SCUM) Family (TC 9.B.460).